Organism: Streptococcus pneumoniae (strain 70585)

Sub-pathway: CTP from cytidine
Step 1 of 3: Uridine kinase, gene udk (SP70585_1258), UniProt C1C7H7, EC 2.7.1.48
  uridine + ATP = UMP + ADP + H(+) [RHEA:16825]
  cytidine + ATP = CMP + ADP + H(+) [RHEA:24674]
  Location: Cytoplasm
  Evidence for the pathway: by sequence model

Pathway: CTP biosynthesis via salvage pathway (pyrimidine metabolism) in Streptococcus pneumoniae (strain 70585).
